# hsa-miR-148b-3p

Organism: Homo sapiens
Source: miRTarBase
Content: experimentally tested microRNA to target interactions; genes are those of the organism named

Repressed targets with strong evidence (19):
- ACVR1 (activin A receptor type 1): Luciferase reporter assay, qRT-PCR (site cuucucuucuuuauugcacuag, uugcauuccuuacuugcacugu); PMID 23227223
- ALCAM (activated leukocyte cell adhesion molecule): Luciferase reporter assay, qRT-PCR, Western blot (site UUUUCCGUAAAUGUCUGCACUGA, UUUUCCGUAAAUGUCCGUAUUAA); PMID 23667173
- CCKBR (cholecystokinin B receptor): Luciferase reporter assay; In situ hybridization, Luciferase reporter assay, qRT-PCR, Western blot (site ACCAACAGGCUGUUCUGCACUGA); PMID 21205300, 22020560
- CSF1 (colony stimulating factor 1): Western blot (site uggaccugcuggucugcacuga, caugaaggaagccauugcacugu); Luciferase reporter assay (site UGGACCUGCUGGUCUGCACUGA, UGGACCUGCUGGUCUG---UGA); PMID 23238785, 23233531
- CYBB (cytochrome b-245 beta chain): ELISA, Immunohistochemistry, Luciferase reporter assay, qRT-PCR, Western blot; PMID 28235791
- DNMT1 (DNA methyltransferase 1): Luciferase reporter assay, qRT-PCR (site aggaatccccaaCATGCACTGa); PMID 36959680
- HLA-G (major histocompatibility complex, class I, G): Luciferase reporter assay; PMID 17847008
- HOTAIR (HOX transcript antisense RNA): Luciferase reporter assay, qRT-PCR (site GATGCATTTICTGTGCACTGG, GATGCACCTCCCACATGTCAG); PMID 27446363
- HSP90AA1 (heat shock protein 90 alpha family class A member 1): Luciferase reporter assay, qRT-PCR, Western blot; PMID 28337290
- ITGA5 (integrin subunit alpha 5): Western blot (site gaucccucccccccaugcacugu, gaucccucccccccacgtatuau); Luciferase reporter assay (site GAUCCCUCCCCCCCAUGCACUGU, GAUCCCUCCCCCCCACGTATUAU); PMID 23238785, 23233531
- MAP3K9 (mitogen-activated protein kinase kinase kinase 9): Luciferase reporter assay, qRT-PCR, Western blot (site TGC ACTGA, GAT CAGTG); PMID 26573018
- MLH1 (mutL homolog 1): Luciferase reporter assay, Western blot (site UCUGAUG-GCACUG, UCUGAUG-GAAUUG); PMID 26759383
- NRAS (NRAS proto-oncogene, GTPase): Western blot (site gagccacuuucaagcugcacuga); Luciferase reporter assay (site GAGCCACUUUCAAGCUGCACUGA, GAGCCACUUUCAAGCUG); PMID 23238785, 23233531
- PIK3CA (phosphatidylinositol-4,5-bisphosphate 3-kinase catalytic subunit alpha): Western blot (site ctctggattccacacugcacugu, ctctggattccacacacgtatuau); Luciferase reporter assay (site CTCTGGATTCCACACACGTATUAU); Western blot, Luciferase reporter assay, qrt-pcr (site CUCUGGAUUCCACACUGCACUGU); PMID 23238785, 23233531, 32506974
- PIK3R3 (phosphoinositide-3-kinase regulatory subunit 3): Western blot, Luciferase reporter assay, ; PMID 24632606
- PRKAB1 (protein kinase AMP-activated non-catalytic subunit beta 1): Immunohistochemistry, Luciferase reporter assay, qRT-PCR, Western blot (site GCACUUCUAGAAUCAUGCACUGA); PMID 23171948
- ROCK1 (Rho associated coiled-coil containing protein kinase 1): Western blot (site cauauaagaaauguaugcacugu); Luciferase reporter assay (site CAUAUAAGAAAUGUAUGCACUGU, CAUAUAAGAAAUGUAUG----U); Luciferase reporter assay, Western blot (site CAUAUAAGAAAUGUAUGCACUGU, CAUAUAAGAAAUGUAACGUGACU); PMID 23238785, 23233531, 26530325
- SLC2A1 (solute carrier family 2 member 1): Immunohistochemistry, In situ hybridization, Luciferase reporter assay, qRT-PCR, Western blot; PMID 28440026
- WNT1 (Wnt family member 1): Luciferase reporter assay, Western blot; PMID 26664144

Weak evidence from CLASH, PMID 23622248 (23):
- COX7A2 (cytochrome c oxidase subunit 7A2)
- EML4 (EMAP like 4)
- GLI3 (GLI family zinc finger 3)
- GNAI2 (G protein subunit alpha i2)
- H2AZ1 (H2A.Z variant histone 1)
- HMGB1 (high mobility group box 1)
- IGSF1 (immunoglobulin superfamily member 1)
- JMJD4 (jumonji domain containing 4)
- KIAA2013 (KIAA2013)
- KLF6 (KLF transcription factor 6)
- LARP4 (La ribonucleoprotein 4)
- MACROH2A1 (macroH2A.1 histone)
- MT-ND2 (mitochondrially encoded NADH dehydrogenase 2)
- NONO (non-POU domain containing octamer binding)
- PCNX1 (pecanex 1)
- RBM8A (RNA binding motif protein 8A)
- SARAF (store-operated calcium entry associated regulatory factor)
- SIRT4 (sirtuin 4)
- SRSF10 (serine and arginine rich splicing factor 10)
- SYNCRIP (synaptotagmin binding cytoplasmic RNA interacting protein)
- TACC1 (transforming acidic coiled-coil containing protein 1)
- TCF7L2 (transcription factor 7 like 2)
- TUBG1 (tubulin gamma 1)

Weak evidence from HITS-CLIP, PMID 19536157 (3):
OVOL1, DTX4, INKA2

Weak evidence from HITS-CLIP, PMID 23313552 (3):
JARID2, KHDC4, VGLL2

Weak evidence from HITS-CLIP, PMID 23824327 (13):
- WNT2B (Wnt family member 2B)
- CHRFAM7A (CHRNA7 (exons 5-10) and FAM7A (exons A-E) fusion)
- S1PR2 (sphingosine-1-phosphate receptor 2)
- IL23R (interleukin 23 receptor)
- ABLIM1 (actin binding LIM protein 1)
- COLEC12 (collectin subfamily member 12)
- PLPP4 (phospholipid phosphatase 4)
- PHACTR2 (phosphatase and actin regulator 2)
- AP5B1 (adaptor related protein complex 5 subunit beta 1)
- SOS2 (SOS Ras/Rho guanine nucleotide exchange factor 2)
- FOXP1 (forkhead box P1)
- PLA2G12A (phospholipase A2 group XIIA)
- SORD (sorbitol dehydrogenase)

Weak evidence from HITS-CLIP, PMID 28735896 (1):
- APLN (apelin)

Weak evidence from Microarray, PMID 17612493 (253):
APBA2, CCDC197, TRDN, GSTCD, CPNE4, OR1A1, SUMF2, ENPP6, MEP1B, APBB2, EPB41, EYA4, TXNIP, CUL5, MTX3, UTS2, KCNJ6, LACRT, ASB13, ZDHHC15, KLHL12, CLCN3, IL21R, REDIC1, MT4,
STON2, ANKUB1, STS, ALDH3B2, DRC9, USP48, SLC22A5, CA10, RHOV, SLC6A19, CD300LD-AS1, RGMA, KLRC1, INHBA, CCL11, YPEL1, CYB5R4, KCNQ2, CCNC, FBXO28, SPINT4, ATP10B, MARCHF2, FETUB, MAST1,
SLC39A11, RFX3, TEX13A, TMEM14A, PDSS1, SLC32A1, OSBP2, SPZ1, DCK, HAVCR1, BTBD3, NME5, AHI1, CCL28, HRH4, FCAR, USP33, MTMR10, KHDRBS2, MRPL28, CIDEA, CXCL5, IGFBPL1, KIF2C, AGO1,
SLC22A3, CPNE5, GPR143, PROKR2, LOXL1, GTSF1L, SERAC1, TKTL2, PKP1, IFT38, DNAH3, IL13RA2, NTN1, DLX6, SAG, MUC13, TBL1XR1, ST6GALNAC5, CSTF2T, DNAJB4, ZDHHC17, KLRK1, MYOM1, NPEPL1, RAPH1,
HIF1AN, ADAMTS6, LPL, HLA-A, DPT, CAPN13, MECP2, CALN1, ARL8B, CPA3, SESTD1, PDZK1, LCA5, MATN3, RHOF, VPS37A, UHMK1, PRKAA1, PLXDC2, NXPE3, ADAMTS4, YPEL4, STEAP4, DSG1, LAMC2,
POU4F3, CRISP1, IGSF10, PRNP, PPP1R3A, PNLIPRP2, PPP2R3A, FBXW11, BIK, HEY2, AGGF1, DCPH1, AKAP11, LEPROTL1, MCM10, NLGN4X, GFRA1, FLOT2, MORF4L1, NDN, ALPI, RAB3B, FAM81A, PNPLA2, SLC12A7,
GDF9, ROPN1L, SLC25A18, RUNX3, FOXN4, RPIA, PSG2, ADAM33, RTL3, MAZ, RNF150, DNAAF6, CDH20, SNRPD1, BTNL3, NCKIPSD, BTBD7, ACACB, DCP2, LRP4, TMEM47, PCDHA4, KDM1B, ABCB7, FXYD2,
NR3C2, CCL19, UGT8, LCN9, SUMF1, NOX4, TPTE2, PRKD3, ZCCHC2, AVPI1, MYF5, CCL17, CTHRC1, RASSF6, ERICH5, OSBPL11, GDNF, LHCGR, NOL10, PTGER2, MKX, TGM7, GPHB5, TOMM70, LYSMD1,
SLC7A11, NCS1, NIN, HMGB3, BAX, ATP7A, CKLF, PSG9, APBB1, BCL11A, TUBA8, TMEM266, DMRT2, SYNE1, SLCO4C1, KCNJ16, AP4E1, TPGS2, HMOX1, KCTD14, SYNE2, RHAG, TOM1L2, C1GALT1, PROX1,
OBI1, FSCB, ITSN2, SOX11, ATP6AP2, ABCA13, SSR3, DIPK2A, FYB2, CLSPN, AGTR2, TUBAL3, DLG2, RORC, GMPPB, ZPLD1, ADGRL2, CD300A, TMPRSS11A, SNAI2, BPGM, CCDC92, IZUMO2, HEMGN, LIPC,
RTN4, PIK3CG, SMARCA1

Weak evidence from Next Generation Sequencing (NGS), qRT-PCR, PMID 27505319 (2):
- FRY (FRY microtubule binding protein)
- GADD45A (growth arrest and DNA damage inducible alpha)

Weak evidence from PAR-CLIP, PMID 20371350 (7):
CEBPG, DCUN1D3, IGFBP5, NPTX1, OTUD4, SESN3, VCF1

Weak evidence from PAR-CLIP, PMID 21572407 (12):
- AGO3 (argonaute RISC catalytic component 3)
- ASB6 (ankyrin repeat and SOCS box containing 6)
- BAZ2B (bromodomain adjacent to zinc finger domain 2B)
- BMP3 (bone morphogenetic protein 3)
- CCT6A (chaperonin containing TCP1 subunit 6A)
- CEP55 (centrosomal protein 55)
- GLRX5 (glutaredoxin 5)
- MLEC (malectin)
- NDRG1 (N-myc downstream regulated 1)
- RAB12 (RAB12, member RAS oncogene family)
- RAB34 (RAB34, member RAS oncogene family)
- TENT2 (terminal nucleotidyltransferase 2)

Weak evidence from PAR-CLIP, PMID 22012620 (5):
AKAP17A, FZD5, MYO3A, RBM23, TNRC6A

Weak evidence from PAR-CLIP, PMID 22100165 (1):
CDK19

Weak evidence from PAR-CLIP, PMID 22291592 (1):
PDIK1L

Weak evidence from PAR-CLIP, PMID 23446348 (7):
GAS1, KPNA4, LNPEP, RFT1, UBE2D3, VPS37B, YWHAB

Weak evidence from PAR-CLIP, PMID 23592263 (33):
ARID3A, B4GALT7, CCNA2, CDKN1B, CNOT4, DDX6, DICER1, EOGT, ETV7, GPRC5A, HLA-C, ITGB8, MRPS27, PATL1, POC1A, PPP6R1, RAB14, RBM38, RCC2, RPS6KA4, SECISBP2L, SH3PXD2A, SIK1, SLC38A2, SNAPIN,
STX16, STX6, TNRC6B, TTLL1, WASL, ZDHHC6, ZFYVE26, ZIC5

Weak evidence from PAR-CLIP, PMID 24398324 (2):
- AGO2 (argonaute RISC catalytic component 2)
- STARD13 (StAR related lipid transfer domain containing 13)

Weak evidence from PAR-CLIP, PMID 26701625 (11):
- HSP90B1 (heat shock protein 90 beta family member 1)
- TRMT9B (tRNA methyltransferase 9B (putative))
- CSNK2A1 (casein kinase 2 alpha 1)
- PHLDB2 (pleckstrin homology like domain family B member 2)
- PPARD (peroxisome proliferator activated receptor delta)
- FXR1 (FMR1 autosomal homolog 1)
- RAB1B (RAB1B, member RAS oncogene family)
- CDKN1A (cyclin dependent kinase inhibitor 1A)
- FURIN (furin, paired basic amino acid cleaving enzyme)
- RALY (RALY heterogeneous nuclear ribonucleoprotein)
- APLP2 (amyloid beta precursor like protein 2)

Weak evidence from PAR-CLIP, PMID 27292025 (7):
ARL6IP1, HCCS, KDM6B, LDLR, MCFD2, NEURL4, PGAP4
